Caption: Microbial pathways for acetate biosynthesis from carbohydrates: Acetyl-CoA and Wood–Ljungdahl routes with key gut bacterial contributors. Bacterial species shown are based on published literature describing acetate-producing gut bacteria and are thus not exhaustive [57,61,62,63]. Carriage of the different pathways in gut microbes is indicated by color. Abbreviations: CoA, coenzyme A; CO2, Carbon dioxide; CO, Carbon monoxide; CoFeSP, Corrinoid iron–sulfur protein; H4F, tetrahydrofolate. Created with BioRender.com
Paper: Oral and Gut Health, (Neuro) Inflammation, and Central Sensitization in Chronic Pain: A Narrative Review of Mechanisms, Treatment Opportunities, and Research Agenda. Ishtiaq Ahmed, et al. Int J Mol Sci. 2026 Jan;27(1). PMC12785749, F2
Pathway figure: Microbial pathways for acetate biosynthesis from carbohydrates: Acetyl-CoA and Wood–Ljungdahl routes with key gut bacterial contributors
